Eflornithine
KEGG drug group DG00440

Members
- D07883  Eflornithine (INN)
- D00829  Eflornithine hydrochloride (USAN)  <US>

Comment
- ATC code: D11AX16 L01XX79 P01CX03
